L-leucine degradation II

Source: MetaCyc pathway diagram

Identifier: PWY-5075

Processes:
1. leu <=> (3R)-β-leucine
   catalysed by: leucine 2,3-aminomutase
2. 2-oxoglutarate + (3R)-β-leucine => β-ketoisocaproate + glu
3. β-ketoisocaproate + H2O => H+ + acetate + isobutanoate
